Organism: Plasmodium falciparum 3D7
Source: Malaria Parasite Metabolic Pathways (MPMP)

Proteins in the map (part 2 of 2):
- PF3D7_0106300: calcium-transporting ATPase, ATP6
- PF3D7_0727800: cation transporting ATPase, putative
- PF3D7_0504000: cation transporting P-ATPase, ATPase3
- PF3D7_1220300: cell cycle associated protein, putative
- PF3D7_0709000: chloroquine resistance transporter
- PF3D7_1427600: CorA-like Mg2+ transporter protein, putative, MIT3
- PF3D7_1304200: CorA-like Mg2+ transporter protein, putative, MIT2
- PF3D7_0904900: copper-transporting ATPase
- PF3D7_0715800: drug/metabolite transporter dmt1, putative, DMT1
- PF3D7_0302900: exportin-1, putative
- PF3D7_1315900: exportin-T, putative
- PF3D7_1116500: folate transporter 2 FT2
- PF3D7_0316600
- PF3D7_0722400: OBG-like ATPase 1, putative
- PF3D7_1117700: GTP-binding nuclear protein RAN/TC4
- PF3D7_0815200: importin beta, putative
- PF3D7_1471200: inorganic anion exchanger, inorganic anion antiporter, SulP
- PF3D7_1223700: vacuolar iron transporter. VIT
- PF3D7_0812400: karyopherin alpha
- PF3D7_0524000
- PF3D7_0212900: arginyl-trna--protein transferase
- PF3D7_0107500: Niemann-Pick type c1-related protein
- PF3D7_1440800: major facilitator superfamily domain-containing protein, MFS6
- PF3D7_1428200: major facilitator superfamily domain-containing protein, putative, MFS5
- PF3D7_0210300: monocarboxylate transporter, putative
- PF3D7_0926400: monocarboxylate transporter, putative
- PF3D7_0523000
- PF3D7_1447900: multidrug resistance protein 2, MDR2
- PF3D7_0112200
- PF3D7_1211900: non-SERCA-type Ca2+ -transporting P-ATPase, ATP4
- PF3D7_0104800: apicomplexan amino acid transporter apiat8, putative
- PF3D7_0905100
- PF3D7_1347200: nucleoside transporter 1, NT1
- PF3D7_0824400: nucleoside transporter 2, NT2
- PF3D7_1469400: nucleoside transporter 3, putative, NT3
- PF3D7_0614300: major facilitator superfamily-related transporter, MFR1
- PF3D7_1223400: phospholipid-transporting ATPase, putative
- PF3D7_1227200: potassium channel K1
- PF3D7_1230700: protein transport protein SEC13
- PF3D7_0419600: ran-specific GTPase-activating protein 1, putative
- PF3D7_0910100: exportin-T
- PF3D7_0418600
- PF3D7_0711500
- PF3D7_1346100: protein transport protein SEC61 subunit alpha
- PF3D7_1303500
- PF3D7_1340900: sodium-dependent phosphate transporter, PiT
- PF3D7_0919800: TLD domain-containing protein
- PF3D7_0312500: apicomplexan amino acid transporter apiat10
- PF3D7_0523800: divalent metal transporter, putative
- PF3D7_0914700: apicomplexan amino acid transporter apiat2, putative
- PF3D7_1129900: apicomplexan amino acid transporter apiat4
- PF3D7_1203400: major facilitator superfamily domain-containing protein, MFS4
- PF3D7_0627700: transportin
- PF3D7_1218400: triose or hexose phosphate/phosphate translocator, putative
- PF3D7_0508300
- PF3D7_1311900: V-type proton ATPase catalytic subunit A
- PF3D7_1341900: V-type proton ATPase subunit D, putative
- PF3D7_0806800: v-type proton atpase subunit a, putative
- PF3D7_1209300: telomere repeat-binding zinc finger protein, putative
- PF3D7_0408300
- PF3D7_0715900: zinc transporter, putative
- PF3D7_1022300: ZIP domain-containing protein, putative, ZIPCO
- PF3D7_0609100
- PF3D7_1328500: alpha/beta-hydrolase, putative
- PF3D7_0627100
- PF3D7_0817300: conserved Plasmodium protein, unknown function, asparagine-rich antigen
- PF3D7_1110400: RNA-binding protein, putative
- PF3D7_0105700: asparagine-rich antigen Pfa35-2
- PF3D7_1231800
- PF3D7_0820500: protein transport protein YIF1, putative
- PF3D7_0528400
- PF3D7_0709400: Cg7 protein
- PF3D7_1236100: clustered-asparagine-rich protein
- PF3D7_1226300: haloacid dehalogenase-like hydrolase, putative
- PF3D7_0321900: cyclic amine resistance locus protein
- PF3D7_0806300
- PF3D7_1302100: gamete antigen 27/25
- PF3D7_0113000: glutamic acid-rich protein
- PF3D7_1022600: kelch protein K10
- PF3D7_1125800: kelch domain-containing protein, putative
- PF3D7_1344100
- PF3D7_0612200: leucine-rich repeat protein
- PF3D7_0216600
- PF3D7_0309300: N2227-like protein, putative
- PF3D7_1132300: nucleic acid binding protein, putative
- PF3D7_0109000: photosensitized INA-labeled protein PHIL1
- PF3D7_0415800: phil1-interacting candidate pic3
- PF3D7_0108700: secreted ookinete protein, putative
- PF3D7_1116100
- PF3D7_0318700: conserved plasmodium protein, unknown function
- PF3D7_1033500: WD repeat-containing protein 70, putative
- PF3D7_1208800: zinc finger protein, putative
- PF3D7_1004300: E3 ubiquitin-protein ligase, putative
- PF3D7_0103400: zinc-carboxypeptidase, putative
- PF3D7_0103900: parasite-infected erythrocyte surface protein
- PF3D7_0106700: small ribosomal subunit assembling AARP2 protein asparagine and aspartate rich protein 2
- PF3D7_0110400: DNA-directed RNA polymerase II subunit RPB9, putative
- PF3D7_0113700: heat shock protein 40, type II
- PF3D7_0113900: Plasmodium exported protein (hyp8)
- PF3D7_0114100: Pfmc-2TM Maurer's cleft two transmembrane protein
- PF3D7_0201700: DnaJ protein, putative
- PF3D7_0201900: erythrocyte membrane protein 3
- PF3D7_0203000: repetitive organellar protein, putative
- PF3D7_0203100: protein kinase, putative
- PF3D7_0204500: aspartate transaminase
- PF3D7_0206000: DNA repair protein RAD2, putative
- PF3D7_0206800: merozoite surface protein 2
- PF3D7_0206900: merozoite surface protein 5
- PF3D7_0207600: serine repeat antigen 5
- PF3D7_0211700: tyrosine kinase-like protein, putative
- PF3D7_0215700: DNA-directed RNA polymerase II subunit RPB2
- PF3D7_0215800: origin recognition complex subunit 5
- PF3D7_0216400: vacuolar protein sorting-associated protein 45, putative
- PF3D7_0217800: 40S ribosomal protein S26
- PF3D7_0218500: small nuclear ribonucleoprotein Sm D2, putative
- PF3D7_0219700: gametocyte exported protein 20 Plasmodium exported protein (PHISTc), unknown function
- PF3D7_0220000: liver stage antigen 3
- PF3D7_0302200: cytoadherence linked asexual protein 3.2
- PF3D7_0302600: ABC transporter B family member 4, putative, ABCB4
- PF3D7_0303000: N-ethylmaleimide-sensitive fusion protein
- PF3D7_0306900: 40S ribosomal protein S23, putative
- PF3D7_0309200: serine/threonine protein kinase ark2, putative
- PF3D7_0310600: SAC3/GNAP family-related protein, putative
- PF3D7_0312100: E3 ubiquitin-protein ligase, putative
- PF3D7_0316300: inorganic pyrophosphatase
- PF3D7_0316800: 40S ribosomal protein S15A, putative
- PF3D7_0317500: kinesin-5
- PF3D7_0317600: 40S ribosomal protein S11, putative
- PF3D7_0319000: p4-type atpase atp7, putative
- PF3D7_0319100: E3 ubiquitin-protein ligase RBX1, putative
- PF3D7_0319200: ccr4 domain-containing protein 4, putative
- PF3D7_0319500: RNA-binding protein, putative
- PF3D7_0320100: protein transport protein SEC22
- PF3D7_0322000: peptidyl-prolyl cis-trans isomerase
- PF3D7_0322100: mRNA-capping enzyme subunit beta
- PF3D7_0323500: survival motor neuron-like protein
- PF3D7_0324800: rifin
- PF3D7_0400400: erythrocyte membrane protein 1, PfEMP1
- PF3D7_0402400: Plasmodium exported protein, unknown function gametocyte exported protein 18
- PF3D7_0403800: alpha/beta hydrolase, putative
- PF3D7_0405100: protein transport protein Sec24B, putative
- PF3D7_0406100: V-type proton ATPase subunit B
- PF3D7_0406200: parasitophorous vacuole membrane protein s16; sexual stage-specific protein s16
- PF3D7_0407900: AAA family ATPase, putative
- PF3D7_0409700: peptide chain release factor 2, putative
- PF3D7_0412700: erythrocyte membrane protein 1, PfEMP1
- PF3D7_0415000: ATPase get3, putative, Get3
- PF3D7_0415500: nuclear cap-binding protein subunit 2, putative
- PF3D7_0420700: erythrocyte membrane protein 1, PfEMP1
- PF3D7_0421100: erythrocyte membrane protein 1, PfEMP1
- PF3D7_0423400: apical asparagine-rich protein AARP
- PF3D7_0424700: serine/threonine protein kinase, FIKK family
- PF3D7_0501400: interspersed repeat antigen
- PF3D7_0503400: actin-depolymerizing factor 1
- PF3D7_0503500: protein kinase, putative
- PF3D7_0506800: transcription factor 25, putative
- PF3D7_0507700: nuclear protein localization protein 4, putative
- PF3D7_0510200: peptidyl-prolyl cis-trans isomerase
- PF3D7_0510500: topoisomerase I
- PF3D7_0513800: ras-related protein Rab-1A
- PF3D7_0516500: major facilitator superfamily domain-containing protein, putative, MFS1
- PF3D7_0516900: 60S ribosomal protein L2
- PF3D7_0518500: ATP-dependent RNA helicase DDX23, putative
- PF3D7_0519400: 40S ribosomal protein S24
- PF3D7_0521700: ATP-dependent RNA helicase ddx1, putative
- PF3D7_0528200: eukaryotic translation initiation factor 3 subunit E, putative
- PF3D7_0528800: nuclear GTP-binding protein, putative
- PF3D7_0532400: lysine-rich membrane-associated PHISTb protein
- PF3D7_0601600: tetratricopeptide repeat protein, putative
- PF3D7_0603400: trophozoite exported protein 1
- PF3D7_0603500: cation/H+ antiporter CAX
- PF3D7_0605300: erine/threonine protein kinase ark1
- PF3D7_0606100: RNA-binding protein, putative
- PF3D7_0606500: polypyrimidine tract binding protein, putative
- PF3D7_0608500: proteasome subunit alpha type-2, putative
- PF3D7_0609800: palmitoyltransferase, putative
- PF3D7_0613500: AP-3 complex subunit beta, putative
- PF3D7_0616000: pyridoxal kinase
- PF3D7_0617100: AP-2 complex subunit alpha, putative
- PF3D7_0618500: malate dehydrogenase
- PF3D7_0618700: trafficking protein particle complex subunit 6A, putative
- PF3D7_0623800: tyrosine kinase-like protein, putative
- PF3D7_0625000: sphingomyelin synthase 1, putative
- PF3D7_0627500: protein DJ-1
- PF3D7_0629400: polyadenylate-binding protein 3, putative
- PF3D7_0629800: cullin-2, putative
- PF3D7_0631000: tetratricopeptide repeat protein, putative
- PF3D7_0632500: erythrocyte membrane protein 1, PfEMP1
- PF3D7_0701600: Pfmc-2TM Maurer's cleft two transmembrane protein
- PF3D7_0702300: sporozoite threonine and asparagine-rich protein
- PF3D7_0702400: small exported membrane protein 1
- PF3D7_0704000: conserved Plasmodium membrane protein, unknown function
- PF3D7_0705000: mrna cap guanine-n7 methyltransferase, putative
- PF3D7_0706300: conserved Plasmodium protein, unknown function
- PF3D7_0706400: 60S ribosomal protein L37
- PF3D7_0707300: rhoptry-associated membrane antigen
- PF3D7_0708500: heat shock protein 86 family protein
- PF3D7_0709300: mediator of RNA polymerase II transcription subunit 14, putative
- PF3D7_0709600: ribonucleases P/MRP protein subunit POP1, putative
- PF3D7_0710200: conserved Plasmodium protein, unknown function
- PF3D7_0712800: erythrocyte membrane protein 1, PfEMP1
- PF3D7_0717300: transcription initiation factor IIE subunit alpha, putative
- PF3D7_0717500: calcium-dependent protein kinase 4, CDPK4
- PF3D7_0718100: exported serine/threonine protein kinase
- PF3D7_0719700: 40S ribosomal protein S10, putative
- PF3D7_0720700: phosphoinositide-binding protein px1
- PF3D7_0721200: conserved Plasmodium protein, unknown function
- PF3D7_0722500: pre-mRNA-splicing factor CWC15, putative
- PF3D7_0726100: Plasmodium exported protein, unknown function
- PF3D7_0726300: DNA mismatch repair protein PMS1, putative
- PF3D7_0727400: proteasome subunit alpha type-5, putative
- PF3D7_0728600: ring zinc finger protein, putative
- PF3D7_0729100
- PF3D7_0729500: n6-adenosine-methyltransferase mt-a70; METTL3
- PF3D7_0730200: AP-4 complex subunit beta, putative
- PF3D7_0730300: AP2 domain transcription factor AP2-L, putative
- PF3D7_0730800: Plasmodium exported protein, unknown function
- PF3D7_0731100: gametocyte exported protein 11 EMP1-trafficking protein
- PF3D7_0731600: acyl-CoA synthetase
- PF3D7_0731800: alpha/beta hydrolase, putative gametocyte exported protein 8
- PF3D7_0802400: cyclin-like protein, putative
- PF3D7_0802800: serine/threonine protein phosphatase 2B catalytic subunit A
- PF3D7_0803000: peptidyl-prolyl cis-trans isomerase
- PF3D7_0803300: mitogen-activated protein kinase organizer 1, putative
- PF3D7_0804500: conserved Plasmodium membrane protein, unknown function
- PF3D7_0804900: GTPase-activating protein, putative
- PF3D7_0806000: AAA family ATPase, putative
- PF3D7_0806500: DnaJ protein, putative
- PF3D7_0807000: YEATS domain-containing protein, putative
- PF3D7_0807100: parasite specific helicase 3
- PF3D7_0807200: conserved Plasmodium membrane protein, unknown function
- PF3D7_0807300: ras-related protein Rab-18
- PF3D7_0809200: asparagine-rich antigen Pfa55-14
- PF3D7_0809600: peptidase family C50, putative separase, putative
- PF3D7_0809900: jmjc domain-containing protein 1, putative
- PF3D7_0810200: ABC1 family, putative, ABCK1
- PF3D7_0810600: ATP-dependent RNA helicase dbp1, putative
- PF3D7_0812700: U1 small nuclear ribonucleoprotein c, putative
- PF3D7_0813200: CS domain protein, putative
- PF3D7_0813900: 40S ribosomal protein S16, putative
- PF3D7_0816000: ribosome assembly protein RRB1, putative
- PF3D7_0817500: histidine triad nucleotide-binding protein 1
- PF3D7_0818000: U4/U6.U5 small nuclear ribonucleoprotein, putative
- PF3D7_0818700: DNA helicase, putative
- PF3D7_0819900: U6 snRNA-associated Sm-like protein LSm3, putative
- PF3D7_0821100: protein kinase 1
- PF3D7_0821300: ATP-dependent RNA helicase dhx36, putative
- PF3D7_0823100: RWD domain-containing protein, putative
- PF3D7_0826300: SPRY domain, putative
- PF3D7_0826600: SNARE protein, putative
- PF3D7_0830500: tryptophan/threonine-rich antigen sporozoite and liver stage tryptophan-rich protein, putative
- PF3D7_0831000: Plasmodium exported protein (PHISTb), unknown function gametocyte exported protein 9
- PF3D7_0831300: gametocyte exported protein 13 Plasmodium exported protein, unknown function
- PF3D7_0831600: cytoadherence linked asexual protein 8
- PF3D7_0902200: serine/threonine protein kinase, FIKK family
- PF3D7_0905300: dynein heavy chain, putative
- PF3D7_0905700: autophagy-related protein 3, putative
- PF3D7_0905900: coatomer subunit beta, putative
- PF3D7_0906100: vacuolar protein sorting-associated protein 46, putative
- PF3D7_0906300: Maf-like protein, putative
- PF3D7_0907600: translation initiation factor SUI1, putative
- PF3D7_0908600: ribosomal RNA methyltransferase, putative
- PF3D7_0909900: helicase ski2w
- PF3D7_0912900: 26S proteasome regulatory subunit RPN8, putative
- PF3D7_0914000: pseudouridylate synthase, putative
- PF3D7_0914900: BSD-domain protein, putative
- PF3D7_0915100: SUMO-conjugating enzyme UBC9
- PF3D7_0916000: major facilitator superfamily domain-containing protein, MFS2
- PF3D7_0917700: GPN-loop GTPase, putative
- PF3D7_0918000: glideosome-associated protein 50 secreted acid phosphatase
- PF3D7_0918600: ATP-dependent DNA helicase Q1; bloom protein homolog
- PF3D7_0920000: elongation of fatty acids protein, putative
- PF3D7_0920900: U4/U6 snRNA-associated-splicing factor, putative
- PF3D7_0922700: pre-mRNA-splicing factor 18, putative
- PF3D7_0922900: 3-oxoacyl-[acyl-carrier-protein] reductase
- PF3D7_0923200: nitric oxide synthase, putative
- PF3D7_0924000: patatin-like phospholipase, putative
- PF3D7_0925400: protein phosphatase-beta
- PF3D7_0928800: serine/threonine protein kinase, putative
- PF3D7_0929400: high molecular weight rhoptry protein 2
- PF3D7_0930600: peptidyl-prolyl cis-trans isomerase
- PF3D7_0931000: elongation factor Tu, putative
- PF3D7_0932100: protein MAM3, putative
- PF3D7_0933000: cstf domain-containing protein, putative
- PF3D7_0933200: calcyclin binding protein, putative
- PF3D7_0933500: gamma-tubulin complex component, putative
- PF3D7_0935500: gametocyte exported protein 22 Plasmodium exported protein, unknown function
- PF3D7_0935600: gametocytogenesis-implicated protein
- PF3D7_0935800: cytoadherence linked asexual protein 9
- PF3D7_1001000: chondroitin sulfate a ligand; plasmodium exported protein (hyp12)
- PF3D7_1001500: early transcribed membrane protein 10., ETRAMP10.1
- PF3D7_1001600: exported lipase 2
- PF3D7_1001800: Plasmodium exported protein (PHISTc), unknown function
- PF3D7_1002200: tryptophan-rich antigen 3
- PF3D7_1002800: DnaJ protein, putative
- PF3D7_1008800: nucleolar protein 5, putative
- PF3D7_1008900: adenylate kinase
- PF3D7_1011400: proteasome subunit beta type-5
- PF3D7_1012700: NLI interacting factor-like phosphatase, putative
- PF3D7_1013900: translation initiation factor eIF-2B subunit delta, putative
- PF3D7_1014400: MO15-related protein kinase
- PF3D7_1015200: cysteine--tRNA ligase, putative
- PF3D7_1015600: heat shock protein 60
- PF3D7_1016500: Plasmodium exported protein (PHISTc), unknown function
- PF3D7_1017300: golgi re-assembly stacking protein 2
- PF3D7_1019000: eukaryotic translation initiation factor subunit eIF2A, putative
- PF3D7_1021400: endomembrane protein 70, putative
- PF3D7_1021900: PHAX domain-containing protein
- PF3D7_1022000: RNA-binding protein uis12, putative
- PF3D7_1027300: peroxiredoxin merozoite capping protein 1
- PF3D7_1027700: centrin-3
- PF3D7_1029600: adenosine deaminase
- PF3D7_1033600: pre-mRNA-splicing factor cef1, putative
- PF3D7_1034000: Sec1 family protein, putative, SLY1
- PF3D7_1035200: S-antigen
- PF3D7_1035300: glutamate-rich protein GLURP
- PF3D7_1035700: duffy binding-like merozoite surface protein
- PF3D7_1036700: phosducin-like protein 2, putative
- PF3D7_1036800: acetyl-CoA transporter, putative, ACT
- PF3D7_1037300: ADP, ATP carrier protein 1, aac1
- PF3D7_1037500: dynamin-like protein
- PF3D7_1037600: TFIIH basal transcription factor complex helicase XBP subunit, putative
- PF3D7_1039000: serine/threonine protein kinase, FIKK family
- PF3D7_1039700: Pfmc-2TM Maurer's cleft two transmembrane protein
- PF3D7_1103600: actin-like protein, putative
- PF3D7_1104000: phenylalanine--tRNA ligase beta subunit
- PF3D7_1104900: calcium/calmodulin-dependent protein kinase, putative
- PF3D7_1105500: centrin-4
- PF3D7_1106800: pseudo-tyrosine kinase-like protein
- PF3D7_1107400: DNA repair protein RAD51
- PF3D7_1107800: AP2 domain transcription factor, putative
- PF3D7_1108600: endoplasmic reticulum-resident calcium binding protein
- PF3D7_1111600: endonuclease/exonuclease/phosphatase family protein, putative
- PF3D7_1113100: protein tyrosine phosphatase
- PF3D7_1113300: UDP-galactose transporter, putative, UGT
- PF3D7_1113400: ubiquitin domain-containing protein DSK2, putative
- PF3D7_1115200: histone-lysine n-methyltransferase set7
- PF3D7_1116700: dipeptidyl aminopeptidase 1 cathepsin C, homolog
- PF3D7_1118300: insulinase, putative
- PF3D7_1119100: tRNA m(1)G methyltransferase, putative
- PF3D7_1119300: splicing factor U2AF small subunit, putative
- PF3D7_1119800: alternative splicing factor ASF-1, putative
- PF3D7_1120500: tRNA nucleotidyltransferase, putative
- PF3D7_1121300: tyrosine kinase-like protein
- PF3D7_1121700: ABC transporter F family member 2 protein GCN20
- PF3D7_1121900: 3-phosphoinositide-dependent protein kinase 1
- PF3D7_1122800: calcium-dependent protein kinase 6
- PF3D7_1122900: dynein heavy chain, putative
- PF3D7_1123200: F-box protein FBXL2, putative
- PF3D7_1123400: eukaryotic peptide chain release factor GTP-binding subunit, putative, erf3
- PF3D7_1124800: ribosome biogenesis regulatory protein, putative
- PF3D7_1124900: 60S ribosomal protein L35, putative
- PF3D7_1126000: threonine--tRNA ligase
- PF3D7_1128300: ATP-dependent 6-phosphofructokinase
- PF3D7_1128600: CCR4-NOT transcription complex subunit 2, putative
- PF3D7_1129200: 26S proteasome regulatory subunit RPN7, putative
- PF3D7_1135100: protein phosphatase PPM8, putative
- PF3D7_1136900: subtilisin-like protease 2
- PF3D7_1141400: phosphatidylinositol N-acetylglucosaminyltransferase subunit H, putative
- PF3D7_1143200: DnaJ protein, putative
- PF3D7_1143900: ATP-dependent (s)-NAD(P)H-hydrate dehydratase, putative
- PF3D7_1144000: 40S ribosomal protein S21
- PF3D7_1144300: 60S ribosomal protein L41
- PF3D7_1147500: protein farnesyltransferase subunit beta
- PF3D7_1148800: Plasmodium exported protein (hyp11), unknown function
- PF3D7_1149100: Plasmodium exported protein, unknown function
- PF3D7_1149200: ring-infected erythrocyte surface antigen
- PF3D7_1149600: DnaJ protein, putative
- PF3D7_1200600: erythrocyte membrane protein 1, PfEMP1
- PF3D7_1201100: RESA-like protein with PHIST and DnaJ domains; MEC domain-containing protein
- PF3D7_1202000: ATP-dependent DNA/RNA helicase PSH2
- PF3D7_1203000: origin recognition complex subunit 1
- PF3D7_1203900: ubiquitin-conjugating enzyme E2
- PF3D7_1205100: O-phosphoseryl-tRNA(Sec) selenium transferase, putative
- PF3D7_1205600: tetratricopeptide repeat protein, putative
- PF3D7_1206700: eukaryotic translation initiation factor 5, putative
- PF3D7_1208400: amino acid transporter, putative
- PF3D7_1211300: DNA helicase MCM8, putative
- PF3D7_1211700: DNA replication licensing factor MCM5, putative
- PF3D7_1211800: polyubiquitin
- PF3D7_1212500: glycerol-3-phosphate 1-O-acyltransferase
- PF3D7_1213800: prolyl-tRNA synthetase proline--tRNA ligase
- PF3D7_1216900: DNA-binding chaperone, putative
- PF3D7_1217200: multiple rna-binding domain-containing protein 1
- PF3D7_1219000: formin 2
- PF3D7_1222300: endoplasmin, putative
- PF3D7_1223200: nucleus export protein BRR6, putative
- PF3D7_1228100: leucine-rich repeat protein
- PF3D7_1228300: NIMA related kinase 1
- PF3D7_1231100: ras-related protein Rab-2
- PF3D7_1231400: membrane protein icm1
- PF3D7_1232100: 60 kDa chaperonin
- PF3D7_1235200: V-type K+-independent H+-translocating inorganic pyrophosphatase, VP2
- PF3D7_1238900: protein kinase 2
- PF3D7_1240000: 3-hydroxyisobutyryl-CoA hydrolase, putative
- PF3D7_1240300: erythrocyte membrane protein 1, PfEMP1
- PF3D7_1241700: replication factor C subunit 4, putative
- PF3D7_1243100: zinc finger protein, putative
- PF3D7_1243700: ubiquitin-conjugating enzyme E2, putative
- PF3D7_1243900: double C2-like domain-containing protein
- PF3D7_1244100: N-alpha-acetyltransferase 15, NatA auxiliary subunit, putative
- PF3D7_1245100: kinesin-13, putative
- PF3D7_1248200: RNA-binding protein, putative
- PF3D7_1248900: 26S protease regulatory subunit 8, putative
- PF3D7_1249100: thump domain-containing protein, putative
- PF3D7_1250100: osmiophilic body protein g377
- PF3D7_1250800: DNA repair protein rhp16, putative
- PF3D7_1301600: erythrocyte binding antigen-140
- PF3D7_1302000: EMP1-trafficking protein
- PF3D7_1303800: conserved Plasmodium protein, unknown function
- PF3D7_1304100: DNA ligase I
- PF3D7_1304900: DNA-directed RNA polymerase II subunit RPB11, putative
- PF3D7_1305600: site-2 protease s2p, putative
- PF3D7_1306300: SAM dependent methyltransferase, putative
- PF3D7_1306800: RED-like protein, putative
- PF3D7_1307200: DnaJ protein, putative
- PF3D7_1307600: DNA-directed RNA polymerase subunit alpha, putative
- PF3D7_1308300: 40S ribosomal protein S27
- PF3D7_1308900: mRNA-decapping enzyme 2, putative
- PF3D7_1310700: PhIL1-interacting protein PhIP
- PF3D7_1311400: AP-1 complex subunit mu-1
- PF3D7_1313000: ubiquitin-like protein nedd8 Get5
- PF3D7_1313700: MAF-like protein, putative
- PF3D7_1314200: telomerase reverse transcriptase
- PF3D7_1316800: protein transport protein SEC20, putative
- PF3D7_1318800: translocation protein SEC63
- PF3D7_1320600: ras-related protein Rab-11A
- PF3D7_1320900: RNA-binding protein, putative
- PF3D7_1322100: set domain-containing protein 2
- PF3D7_1323200: V-type proton ATPase subunit G, putative
- PF3D7_1324500: DEAD box helicase, putative
- PF3D7_1325100: phosphoribosylpyrophosphate synthetase
- PF3D7_1326300: RNA-binding protein, putative
- PF3D7_1327600: nicotinamide/nicotinic acid mononucleotide adenylyltransferase
- PF3D7_1328100: proteasome subunit beta type-7, putative
- PF3D7_1330000: pith domain-containing protein, putative
- PF3D7_1332000: syntaxin, Qa-SNARE family
- PF3D7_1332400
- PF3D7_1332600: DNA-(apurinic or apyrimidinic site) lyase 1
- PF3D7_1333200: ubiquitin-activating enzyme
- PF3D7_1334300: MSP7-like protein
- PF3D7_1334500: MSP7-like protein
- PF3D7_1335000: MSP7-like protein
- PF3D7_1335100: merozoite surface protein 7
- PF3D7_1338300: elongation factor 1-gamma, putative
- PF3D7_1340700: ras-related protein Rab-11B
- PF3D7_1341200: 60S ribosomal protein L18, putative
- PF3D7_1342900: ap2 domain transcription factor ap2-hs
- PF3D7_1344200: PfHsp70-y
- PF3D7_1344300: zinc finger protein, putative
- PF3D7_1345600: inner membrane complex protein
- PF3D7_1345800: conserved Plasmodium protein, unknown function
- PF3D7_1348300: elongation factor Tu, putative
- PF3D7_1351400: 60S ribosomal protein L17, putative
- PF3D7_1353200: membrane associated histidine-rich protein 2
- PF3D7_1353400: Ran-binding protein, putative
- PF3D7_1353800: proteasome subunit alpha type-4, putative
- PF3D7_1356400: phosphatase 2A regulatory subunit-related protein, putative
- PF3D7_1357100: elongation factor 1-alpha
- PF3D7_1358700: yop1-like protein, putative
- PF3D7_1359100: riboflavin kinase, putative
- PF3D7_1360100: RNA-binding protein, putative
- PF3D7_1360700: E3 SUMO-protein ligase PIAS, putative
- PF3D7_1360800: falcilysin
- PF3D7_1361200: conserved Plasmodium protein, unknown function
- PF3D7_1362200: RuvB-like helicase 3
- PF3D7_1362400: calpain
- PF3D7_1363500: CCR4 domain-containing protein 2, putative
- PF3D7_1364800: DNA-directed RNA polymerases I, II, and III subunit RPABC1, putative
- PF3D7_1365900: ubiquitin-60S ribosomal protein L40
- PF3D7_1366500: nucleoside diphosphate kinase
- PF3D7_1366600: signal recognition particle receptor alpha subunit
- PF3D7_1367100: U1 small nuclear ribonucleoprotein 70 kda homolog, putative
- PF3D7_1367500: NADH-cytochrome b5 reductase, putative
- PF3D7_1368800: DNA repair endonuclease XPF, putative
- PF3D7_1372400: acyl-CoA synthetase
- PF3D7_1401200: Plasmodium exported protein, unknown function
- PF3D7_1401400: early transcribed membrane protein 14.1
- PF3D7_1401600: Plasmodium exported protein (PHISTb), unknown function; MEC domain-containing protein
- PF3D7_1402300: 26S proteasome regulatory subunit RPN6
- PF3D7_1405100: GTPase-activating protein, putative
- PF3D7_1405900: RNA-binding protein, putative
- PF3D7_1407000: LCCL domain-containing protein
- PF3D7_1407900: plasmepsin I
- PF3D7_1408200: AP2 domain transcription factor AP2-G2
- PF3D7_1408400: FANCJ-like helicase, putative
- PF3D7_1414400: serine/threonine protein phosphatase PP1
- PF3D7_1414800: small nuclear ribonucleoprotein-associated protein B, putative
- PF3D7_1417300: autophagy-related protein 4, putative cysteine protease ATG4, putative
- PF3D7_1417500: H/ACA ribonucleoprotein complex subunit 4, putative
- PF3D7_1419800: glutathione reductase
- PF3D7_1420700: surface protein P113
- PF3D7_1421200: 40S ribosomal protein S25
- PF3D7_1422300: DnaJ protein, putative
- PF3D7_1422500: ERAD-associated E3 ubiquitin-protein ligase HRD1
- PF3D7_1422800: actin-related protein ARP4
- PF3D7_1423200: peptidyl-prolyl cis-trans isomerase
- PF3D7_1423300: serine/threonine protein phosphatase 7
- PF3D7_1424400: 60S ribosomal protein L7-3, putative
- PF3D7_1425400: DEAD/DEAH box helicase, putative
- PF3D7_1427500: DNA mismatch repair protein MSH2, putative
- PF3D7_1427900: leucine-rich repeat protein
- PF3D7_1428300: proliferation-associated protein 2g4, putative
- PF3D7_1428500: protein kinase, putative
- PF3D7_1428600: peptide chain release factor 1
- PF3D7_1429000: protein archease, putative
- PF3D7_1429200: AP2 domain transcription factor AP2-O3, putative
- PF3D7_1429400: rRNA (adenosine-2'-O-)-methyltransferase, putative
- PF3D7_1430700: NADP-specific glutamate dehydrogenase
- PF3D7_1431300: large subunit GTPase 1, putative
- PF3D7_1432800: hp12 protein homolog, putative
- PF3D7_1432900: SF-assemblin, putative
- PF3D7_1434000: CCR4-associated factor 16, putative
- PF3D7_1435300: glutamate synthase [NADH], putative
- PF3D7_1436000: glucose-6-phosphate isomerase
- PF3D7_1438900: thioredoxin peroxidase 1
- PF3D7_1439100: DEAD/DEAH box helicase, putative
- PF3D7_1439300: SAD1/unc domain-containing protein, putative
- PF3D7_1439900: triosephosphate isomerase
- PF3D7_1441400: FACT complex subunit SSRP1, putative
- PF3D7_1441600: acid cluster protein 33 homologue, putative
- PF3D7_1442300: tRNA import protein tRIP
- PF3D7_1443500: poly(A)-specific ribonuclease PARN, putative
- PF3D7_1444200: EF-hand calcium-binding domain-containing protein, putative
- PF3D7_1445900: ATP-dependent RNA helicase ddx17
- PF3D7_1446600: centrin-2
- PF3D7_1448500: conserved Plasmodium protein, unknown function
- PF3D7_1449300: transcription factor IIIb subunit, putative
- PF3D7_1449400: crossover junction endonuclease MUS81, putative
- PF3D7_1450000: serine/threonine protein kinase, putative
- PF3D7_1450100: signal recognition particle subunit SRP54
- PF3D7_1452500: syntaxin-6, putative
- PF3D7_1452700: U1 snRNA associated protein, putative
- PF3D7_1455500: AP-1 complex subunit gamma, putative
- PF3D7_1457500: vacuolar protein sorting-associated protein 4
- PF3D7_1458000: cysteine proteinase falcipain 1
- PF3D7_1459000: ATP-dependent RNA helicase DBP5
- PF3D7_1461300: 40S ribosomal protein S28e, putative
- PF3D7_1464700: ATP synthase (C/AC39) subunit, putative
- PF3D7_1467100: DNA-3-methyladenine glycosylase, putative
- PF3D7_1468400: zinc finger protein, putative
- PF3D7_1469600: acetyl-coa carboxylase
- PF3D7_1472200: histone deacetylase, putative
- PF3D7_1473100: GTPase-activating protein, putative
- PF3D7_1473700: nucleoporin NUP116/NSP116, putative
- PF3D7_1474900: trailer hitch homolog, putative
- PF3D7_1475400: cysteine repeat modular protein 4
- PF3D7_1475600: bromodomain protein 4, putative, bdp4
- PF3D7_1476600: Plasmodium exported protein, unknown function
- PF3D7_1476800: lysophospholipase, putative
- PF3D7_1478600: EMP1-trafficking protein

The pathway described above is: Phosphoproteome (part 2 of 2)
